Phospholipid metabolism in Staphylococcus aureus (strain MW2)

Class: Lipid metabolism

Member: Phosphate acyltransferase, gene plsX (MW1112), UniProt Q8NX10, EC 2.3.1.274
  a fatty acyl-[ACP] + phosphate = an acyl phosphate + holo-[ACP] [RHEA:42292]
  Location: Cytoplasm
  Evidence for the pathway: by sequence model
Member: Glycerol-3-phosphate acyltransferase, gene plsY (MW1240), UniProt P67165, EC 2.3.1.275
  an acyl phosphate + sn-glycerol 3-phosphate = a 1-acyl-sn-glycero-3-phosphate + phosphate [RHEA:34075]
  Location: Cell membrane; Multi-pass membrane protein
  Evidence for the pathway: by sequence model
